Arsenites
Mus musculus, Comparative Toxicogenomics Database, MeSH D018053

Arsenites results in increased expression of mRNA:
- Cyp1b1, Ephx2 (PMID 22680237)

Interactions in context:
- Arsenites results in increased expression of and results in increased activity of EPHX2 protein (PMID 22680237)
- [Arsenites results in increased expression of and results in increased activity of EPHX2 protein] which results in decreased abundance of 11,12-epoxy-5,8,14-eicosatrienoic acid (PMID 22680237)
- [Arsenites results in increased expression of and results in increased activity of EPHX2 protein] which results in decreased abundance of 14,15-epoxy-5,8,11-eicosatrienoic acid (PMID 22680237)
- [Arsenites results in increased expression of and results in increased activity of EPHX2 protein] which results in increased abundance of 11,12-dihydroxyeicosatrienoic acid (PMID 22680237)
- [Arsenites results in increased expression of and results in increased activity of EPHX2 protein] which results in increased abundance of 14,15-dihydroxyeicosatrienoic acid (PMID 22680237)
- [Arsenites results in increased expression of and results in increased activity of EPHX2 protein] which results in increased abundance of eicosa-5,11,14-trienoic acid analog (PMID 22680237)

Effects on cell and tissue processes:
- Arsenites results in increased activation of cysteine-type endopeptidase activity involved in apoptotic process, in Cerebral Cortex, Neural Stem Cells, Cells, Cultured (PMID 25841707)
- [Methionine results in increased cellular response to arsenite(3-)] which results in increased methylation of Arsenites, in Brain (PMID 21560223)
- [Methionine results in increased cellular response to arsenite(3-)] which results in increased methylation of Arsenites, in Blood (PMID 21560223)
- [Methionine results in increased cellular response to arsenite(3-)] which results in increased methylation of Arsenites, in Liver (PMID 21560223)
- [[Methionine results in increased cellular response to arsenite(3-)] which results in increased methylation of Arsenites] which results in decreased abundance of Arsenic, in Liver (PMID 21560223)
- [[Methionine results in increased cellular response to arsenite(3-)] which results in increased methylation of Arsenites] which results in decreased abundance of Arsenic, in Blood (PMID 21560223)
- [[Methionine results in increased cellular response to arsenite(3-)] which results in increased methylation of Arsenites] which results in decreased abundance of Arsenicals, in Blood (PMID 21560223)
- [[Methionine results in increased cellular response to arsenite(3-)] which results in increased methylation of Arsenites] which results in decreased abundance of Arsenicals, in Brain (PMID 21560223)
- [[Methionine results in increased cellular response to arsenite(3-)] which results in increased methylation of Arsenites] which results in decreased abundance of Cacodylic Acid, in Brain (PMID 21560223)
- [[Methionine results in increased cellular response to arsenite(3-)] which results in increased methylation of Arsenites] which results in decreased abundance of monomethylarsonic acid, in Blood (PMID 21560223)
- [[Methionine results in increased cellular response to arsenite(3-)] which results in increased methylation of Arsenites] which results in increased abundance of Cacodylic Acid, in Liver (PMID 21560223)
